Gtf2h1 (MGI:MGI:1277216)
GO-CAM causal activity model. Organism: Mus musculus.

Annotated activities:
- Gtf2h1 acts causally upstream of or within cellular response to leukemia inhibitory factor [expression pattern: PMID 20439489]
Other statements:
- Gtf2h1 (located in nucleus) [direct assay: PMID 12815074]